Bempedoic Acid in Clinical Practice
Role of Bempedoic Acid in Clinical Practice. Christie M. Ballantyne, et al. Cardiovasc Drugs Ther. 2021;35(4):853-864. PMC8266788, F1

Mechanism of action and physiologic sites of bempedoic acid metabolism, activation, biologic activity, and clearance. Following oral administration, bempedoic acid is converted to its active metabolite bempedoyl-CoA by ASCVL1 in the liver. Bempedoyl-CoA inhibits the cytoplasmic ACL enzyme, which converts citrate to acetyl-CoA in the cholesterol synthesis pathway, leading to upregulation of LDLR. ASCVL1 is not present in the muscle so is not converted to bempedoyl-CoA. Clearance of bempedoic acid and bempedoyl-CoA is primarily enacted by glucuronidation and subsequent renal elimination. Bempedoic acid is a weak inhibitor of OAT2, resulting in minor increases in plasma uric acid and creatinine. ACL ATP-citrate lyase, ASCVL1 very long-chain acyl-CoA syntheasae-1, HMGR 3-hydroxy-3-methylglutarate-CoA reductase, LDL-C low-density lipoprotein cholesterol, LDLR low-density lipoprotein receptor, OAT2 organic anion transporter-2

Possible Homo sapiens genes, matched automatically to the figure's text: LRP1
